Reaction: N-acetyl-D-glucosamine (MNXM1105935) + D-mannose (MNXM1364107) = alpha-D-Manp-(1->4)-beta-D-GlcpNAc (MNXM1364042) + H2O (WATER)
Mass and charge balanced.
Compounds:
- N-acetyl-D-glucosamine (MNXM1105935; chebi:506227), C8H15NO6, charge 0, SMILES CC(=O)N[C@H]1C(O)O[C@H](CO)[C@@H](O)[C@@H]1O
- D-mannose (MNXM1364107; chebi:4208), C6H12O6, charge 0, SMILES OC[C@H]1OC(O)[C@@H](O)[C@@H](O)[C@@H]1O
- alpha-D-Manp-(1->4)-beta-D-GlcpNAc (MNXM1364042; chebi:150430), C14H25NO11, charge 0, SMILES CC(=O)N[C@@H]1[C@@H](O)[C@H](O[C@H]2O[C@H](CO)[C@@H](O)[C@H](O)[C@@H]2O)[C@@H](CO)O[C@H]1O
- H2O (WATER; mnx:WATER), H2O, charge 0, SMILES [H]O[H]

The same reaction in each source database:
- BiGG: N-Acetyl-D-glucosamine + D-Mannose = H2O H2O + Beta-1,4-mannose-N-acetylglucosamine
- VMH: Water + beta-1,4-mannose-N-acetylglucosamine => D-Mannose + N-acetyl-D-glucosamine

Names: Beta-mannosidase, lysosomal

Source identifiers: BiGG B_MANNASEly, VMH B_MANNASEly
MetaNetX MNXR96372
